Relations of Homo sapiens NLRP12 in Comparative Toxicogenomics Database, through Pathway Commons
Pathway Commons computed the links between genes from records about chemicals. Many just mean that two genes share a chemical or a treatment in the cited papers.

NLRP12 is affected by 1,4-phenylenediamine [PMID 27585668, 31276767]; 1-chloro-2,4-dinitrobenzene [PMID 27585668, 31276767]; Aflatoxin B2 alpha [PMID 30157460]; Arsenic [PMID 25304211]; Arsenic Trioxide [PMID 20471514]; N(alpha)-methyl-L-tryptophan [PMID 31054353]; Resveratrol [PMID 23452621]; S-(1,2-dichlorovinyl)-L-cysteine [PMID 35811015]; all-trans-retinoic acid [PMID 33167477]; benzo[a]pyrene [PMID 20064835, 27901495]; benzo[e]pyrene [PMID 30157460]; bisphenol A [PMID 21932408, 25181051, 31715268]; bortezomib [PMID 20471514]; cadmium atom [PMID 33559965]; curcumin [PMID 23452621]; dioxygen [PMID 23452621, 26516004]; genistein [PMID 23452621]; lipopolysaccharide [PMID 35811015]; methapyrilene [PMID 30157460]; naphthoquinone [PMID 23811387]; nickel atom [PMID 23195993]; nickel dichloride [PMID 23090859]; ozone [PMID 35430440]; pentachlorophenol [PMID 35550411]; silicon dioxide [PMID 23806026].
NLRP12 is affected by silver molecular entity [PMID 30096344]; tris(2-butoxyethyl) phosphate [PMID 29024780]; valproic acid [PMID 29154799].
NLRP12 is in a complex with CASP1; NLRP3; PYCARD.